Pathway figure: Eph Receptor Tyrosine Kinases in Cancer Stem Cells
Paper: Eph Receptor Tyrosine Kinases in Cancer Stem Cells. Jin Chen, et al. Cytokine Growth Factor Rev. ;26(1):1-6. PMC4234705, Figure 2
Text mining of the figure suggests these Homo sapiens genes: EPHA2, EPHA3, MTOR

Caption: EphA2 and EphA3 promote cancer stem cell self-renewal, possibly through inhibition of Erk signaling in glioblastoma stem cells. EphA2-dependent motility and invasiveness in glioma stem cells, however, appears to be mediated through cross-talk with Akt. The JNK and c-JUN signaling pathway was shown to be important in EphA2-dependent tumor cell proliferation and motility, and is likely to regulate stemness in non-small cell lung cancer.
